pyridoxamine phosphate
Salmo salar, Comparative Toxicogenomics Database, MeSH C010627

Effects on cell and tissue processes:
- [Dichlorodiphenyl Dichloroethylene affects vitamin B6 metabolic process] which results in increased abundance of pyridoxamine phosphate, in Hepatocytes, Cells, Cultured (PMID 29148584)
